Phosphatidylinositol 4,5-bisphosphate 5-phosphatase A (gene INPP5J, UniProt Q15735, HMDBP00363, locus 22q12.2); also called Inositol polyphosphate 5-phosphatase J

Organism: Homo sapiens
Type: enzyme
EC: 3.1.3.36, 3.1.3.56
Location: Cytoplasm
General function: Involved in inositol or phosphatidylinositol phosphatase activity
Specific function: Inositol 5-phosphatase, which converts inositol 1,4,5-trisphosphate to inositol 1,4-bisphosphate. Also converts phosphatidylinositol 4,5-bisphosphate to phosphatidylinositol 4-phosphate and inositol 1,3,4,5-tetrakisphosphate to inositol 1,3,4-trisphosphate in vitro. May be involved in modulation of the function of inositol and phosphatidylinositol polyphosphate-binding proteins that are present at membranes ruffles (By similarity).
Domains: Exo_endo_phos (PF03372)

Reactions
reaction R03430 (experimental data)
reaction R03394 (experimental data)

Pathways
Inositol phosphate metabolism (map00562); Inositol phosphate metabolism (map00562); Inositol Phosphate Metabolism (SMP00462); Phosphatidylinositol signaling system (map04070)

Associated metabolites
myo-Inositol 1,3,4,5-tetrakisphosphate; myo-Inositol 1,4,5-trisphosphate; Inositol 1,3,4-trisphosphate; D-myo-Inositol 1,4-bisphosphate; Phosphate; Water

Gene Ontology
Biological process: small molecule metabolic process; phosphatidylinositol phosphorylation; phosphatidylinositol biosynthetic process; negative regulation of neuron projection development; negative regulation of peptidyl-serine phosphorylation; negative regulation of microtubule polymerization
Cellular component: cytosol; plasma membrane; growth cone; ruffle; dendritic shaft
Function: hydrolase activity, acting on ester bonds; catalytic activity; hydrolase activity; phosphoric ester hydrolase activity; phosphatase activity; inositol or phosphatidylinositol phosphatase activity
Molecular function: inositol-1,3,4,5-tetrakisphosphate 5-phosphatase activity; inositol-1,4,5-trisphosphate 5-phosphatase activity; inositol-polyphosphate 5-phosphatase activity; phosphatidylinositol-3,4,5-trisphosphate 5-phosphatase activity

References
PMID 14702039, PMID 15489334, PMID 10591208, PMID 18220336